Organism: Saccharophagus degradans (strain 2-40 / ATCC 43961 / DSM 17024)

Sub-pathway: deamido-NAD(+) from nicotinate D-ribonucleotide
Step 1 of 1: Probable nicotinate-nucleotide adenylyltransferase, gene nadD (Sde_3344), UniProt Q21FD0, EC 2.7.7.18
  nicotinate beta-D-ribonucleotide + ATP + H(+) = deamido-NAD(+) + diphosphate [RHEA:22860]
  Function: Catalyzes the reversible adenylation of nicotinate mononucleotide (NaMN) to nicotinic acid adenine dinucleotide (NaAD).
  Evidence for the pathway: by sequence model

Pathway: NAD(+) biosynthesis (cofactor biosynthesis) in Saccharophagus degradans (strain 2-40 / ATCC 43961 / DSM 17024).
